microRNA: mmu-miR-540-3p
Species: Mus musculus
Database: miRTarBase
Content: experimentally tested microRNA to target interactions; genes are those of the organism named

Weak evidence from HITS-CLIP, PMID 21258322 (6):
- Gm14325 (predicted gene 14325)
- Gm14326 (predicted gene 14326)
- Gm14430 (predicted gene 14430)
- Gm14434 (predicted gene 14434)
- Lars2 (leucyl-tRNA synthetase, mitochondrial)
- Six4 (sine oculis-related homeobox 4)

Weak evidence from HITS-CLIP, PMID 23142080 (1):
- Luzp2 (leucine zipper protein 2)

Weak evidence from HITS-CLIP, PMID 25083871 (2):
- Ccnd2 (cyclin D2)
- Tjp3 (tight junction protein 3)
